MNXR104656: DM Ser FSLASH Thr LPAREN ly RPAREN

Reaction: Ser FSLASH Thr (MNXM147296) [side 1] = Ser FSLASH Thr (MNXM147296) [side 2]
Mass and charge balanced. Transport between compartments.
Compounds:
- Ser FSLASH Thr (MNXM147296; biggM:Ser_Thr)

The same reaction in each source database:
- BiGG DM_Ser_Thr_l (DM Ser FSLASH Thr LPAREN ly RPAREN): Ser FSLASH Thr g [model boundary] = Ser FSLASH Thr g [lysosome]
- BiGG SK_Ser_Thr_g (Sink Ser/Thr): Ser FSLASH Thr g [model boundary] = Ser FSLASH Thr g [Golgi]
- BiGG Ser_Thrtg (Ser FSLASH Thrtg): Ser FSLASH Thr g [lysosome] = Ser FSLASH Thr g [Golgi]
